Reactions and enzymes of one metabolic pathway
- L-lactate dehydrogenase (EC 1.1.1.27) [Homo sapiens LDHAL6A, LDHAL6B, LDHA, LDHB, LDHC; Mus musculus Ldha, Ldhb, Ldhc; Bacillus subtilis subsp. subtilis str. 168 ldh]; D-lactate dehydrogenase (EC 1.1.1.28) [Escherichia coli K-12 ldhA]; malate dehydrogenase [NAD(P)+] (EC 1.1.1.299); L-2-hydroxycarboxylate dehydrogenase (NAD+) (EC 1.1.1.337); malate dehydrogenase (EC 1.1.1.37) [Homo sapiens MDH1, MDH2, PHGDH; Mus musculus Mdh1, Mdh2; Saccharomyces cerevisiae S288C MDH2, MDH1, MDH3; Escherichia coli K-12 mdh; Arabidopsis thaliana MDH1, MDH2, MDH3, At1g53240, At3g15020, At3g47520, PMDH1, PMDH2; Bacillus subtilis subsp. subtilis str. 168 mdh]; L-2-hydroxycarboxylate dehydrogenase [NAD(P)+] (EC 1.1.1.375); malate dehydrogenase (oxaloacetate-decarboxylating) (EC 1.1.1.38) [Homo sapiens ME2; Mus musculus Me2; Saccharomyces cerevisiae S288C MAE1; Escherichia coli K-12 maeA; Bacillus subtilis subsp. subtilis str. 168 mleA, maeA, malS]; hydroxypyruvate reductase (EC 1.1.1.81) [Homo sapiens GRHPR; Mus musculus Grhpr; Saccharomyces cerevisiae S288C GOR1; Escherichia coli K-12 ghrA, ghrB; Arabidopsis thaliana HPR2, HPR3]; malate dehydrogenase (NADP+) (EC 1.1.1.82) [Arabidopsis thaliana At5g58330]; 3-isopropylmalate dehydrogenase (EC 1.1.1.85) [Saccharomyces cerevisiae S288C LEU2; Escherichia coli K-12 leuB; Arabidopsis thaliana IMDH1, IMDH2, IMDH3; Bacillus subtilis subsp. subtilis str. 168 leuB]; phosphoglycerate dehydrogenase (EC 1.1.1.95) [Homo sapiens PHGDH; Mus musculus Phgdh; Saccharomyces cerevisiae S288C SER33, SER3; Escherichia coli K-12 serA; Arabidopsis thaliana PGDH1, PGDH2, PGDH3; Bacillus subtilis subsp. subtilis str. 168 serA]; diiodophenylpyruvate reductase (EC 1.1.1.96): (S)-malate + NAD+ = oxaloacetate + NADH + H+
   note: natural substrates
   ids: KEGG R00342; MetaCyc MALATE-DEH-RXN,RXN-10813_WOP; SABIO-RK 113; BRENDA BR29300,BS188027
- fumarate hydratase (EC 4.2.1.2) [Homo sapiens FH; Mus musculus Fh; Saccharomyces cerevisiae S288C FUM1; Escherichia coli K-12 fumA, fumB, fumC, fumD, fumE; Arabidopsis thaliana FUM1, FUM2; Bacillus subtilis subsp. subtilis str. 168 fumC]; (S)-2-methylmalate dehydratase (EC 4.2.1.34): (S)-malate = fumarate + H2O
   note: natural substrates
   ids: KEGG R01082; MetaCyc FUMHYDR-RXN; SABIO-RK 256; BRENDA BR3389
- aspartate transaminase (EC 2.6.1.1) [Homo sapiens GOT1L1, GOT1, GOT2; Mus musculus Got1l1, Got1, Got2; Saccharomyces cerevisiae S288C AAT2, AAT1; Escherichia coli K-12 aspC; Arabidopsis thaliana ASP1, ASP2, ASP3, ASP4, ASP5, PAT; Bacillus subtilis subsp. subtilis str. 168 aspB, yhdR]; 4-aminobutyrate-2-oxoglutarate transaminase (EC 2.6.1.19) [Homo sapiens ABAT; Mus musculus Abat; Saccharomyces cerevisiae S288C UGA1; Escherichia coli K-12 gabT, puuE; Bacillus subtilis subsp. subtilis str. 168 gabT]; alanine transaminase (EC 2.6.1.2) [Homo sapiens GPT, GPT2; Mus musculus Gpt, Gpt2; Saccharomyces cerevisiae S288C ALT1; Escherichia coli K-12 alaA, alaC; Arabidopsis thaliana ALAAT1, ALAAT2, GGAT1, GGAT2]; 2-aminoadipate transaminase (EC 2.6.1.39) [Homo sapiens AADAT; Mus musculus Aadat; Saccharomyces cerevisiae S288C ARO8]; branched-chain-amino-acid transaminase (EC 2.6.1.42) [Homo sapiens BCAT1, BCAT2; Mus musculus Bcat1, Bcat2; Saccharomyces cerevisiae S288C BAT1, BAT2; Escherichia coli K-12 ilvE; Arabidopsis thaliana BCAT1, BCAT2, BCAT3, BCAT5, BCAT6; Bacillus subtilis subsp. subtilis str. 168 ilvE, ilvK]; tyrosine transaminase (EC 2.6.1.5) [Homo sapiens TAT; Mus musculus Tat; Arabidopsis thaliana ISS1, TAT]; aromatic-amino-acid transaminase (EC 2.6.1.57) [Saccharomyces cerevisiae S288C ARO8, ARO9; Escherichia coli K-12 tyrB]; cysteine-conjugate transaminase (EC 2.6.1.75); aspartate-prephenate aminotransferase (EC 2.6.1.78) [Arabidopsis thaliana PAT]; glutamate-prephenate aminotransferase (EC 2.6.1.79) [Arabidopsis thaliana PAT]: L-aspartate + 2-oxoglutarate = oxaloacetate + L-glutamate
   note: natural substrates
   ids: KEGG R00355; MetaCyc ASPAMINOTRANS-RXN,RXN-13697; SABIO-RK 825; BRENDA BR47671,BS377429
- 2-oxoglutarate dehydrogenase system (EC 1.2.1.105); oxoglutarate dehydrogenase (succinyl-transferring) (EC 1.2.4.2) [Homo sapiens OGDH, OGDHL; Mus musculus Ogdh; Saccharomyces cerevisiae S288C KGD1; Escherichia coli K-12 sucA; Bacillus subtilis subsp. subtilis str. 168 odhA]; 3-methyl-2-oxobutanoate dehydrogenase (2-methylpropanoyl-transferring) (EC 1.2.4.4) [Homo sapiens BCKDHA, BCKDHB; Mus musculus Bckdha, Bckdhb; Arabidopsis thaliana At1g21400, At5g09300, BCDH BETA1, DIN4; Bacillus subtilis subsp. subtilis str. 168 bfmBAA, bfmBAB]: 2-oxoglutarate + CoA + NAD+ = succinyl-CoA + CO2 + NADH
   note: multienzyme system: ec 1.2.4.2, ec 2.3.1.61 and ec 1.8.1.4   multi-step reaction (see R01700+R02570+R07618); This reaction sums up the three reactions that are catalyzed by the |FRAME: PWY-5084 "2-oxoglutarate dehydrogenase complex"|.; natural substrates, multi-step reaction
   ids: KEGG R08549; MetaCyc 2OXOGLUTARATEDEH-RXN; SABIO-RK 8163; BRENDA BR53166
- acetate-CoA ligase (ADP-forming) (EC 6.2.1.13); succinate-CoA ligase (GDP-forming) (EC 6.2.1.4) [Homo sapiens SUCLG1, SUCLG2; Mus musculus Suclg1, Suclg2]; succinate-CoA ligase (ADP-forming) (EC 6.2.1.5) [Homo sapiens SUCLG1, SUCLA2; Mus musculus Suclg1, Sucla2; Saccharomyces cerevisiae S288C LSC1, LSC2; Escherichia coli K-12 sucC, sucD; Arabidopsis thaliana At5g08300, At5g23250, At2g20420; Bacillus subtilis subsp. subtilis str. 168 sucC, sucD]: ATP + succinate + CoA = ADP + phosphate + succinyl-CoA
   note: natural substrates
   ids: KEGG R00405; MetaCyc SUCCCOASYN-RXN; SABIO-RK 260; BRENDA BR88
- succinate dehydrogenase (EC 1.3.5.1) [Homo sapiens SDHA, SDHB; Mus musculus Sdha, Sdhb; Saccharomyces cerevisiae S288C SDH1, SDH2, YJL045W; Escherichia coli K-12 frdA, frdB, sdhA, sdhB; Arabidopsis thaliana SDH1-1, SDH1-2, SDH2-1, SDH2-2, SDH2-3; Bacillus subtilis subsp. subtilis str. 168 sdhA, sdhB]: electron-transfer quinone + succinate = electron-transfer quinol + fumarate
   note: natural substrates
   ids: MetaCyc RXN-14971
Gene names in square brackets are Swiss-Prot proteins with that EC number.

Pathway: TCA cycle VIII (Chlamydia) (MetaCyc pathway; reactions matched in BKMS-react)